# Complexins
Organism: Homo sapiens
Source: HGNC, mainclass

Members (4):
1. CPLX1, CPLX2, CPLX3, CPLX4